14-3-3 protein theta (gene YWHAQ, UniProt Q3SZI4, BMDBP01419)

Organism: Bos taurus
Type: enzyme
General function: Involved in protein domain specific binding
Specific function: Adapter protein implicated in the regulation of a large spectrum of both general and specialized signaling pathways. Binds to a large number of partners, usually by recognition of a phosphoserine or phosphothreonine motif. Binding generally results in the modulation of the activity of the binding partner. Negatively regulates the kinase activity of PDPK1 (By similarity).

Associated metabolites:
Phosphoserine; DL-O-Phosphoserine; O-Phosphothreonine